Organism: Lactococcus lactis subsp. cremoris SK11
Source: RegPrecise 3
Regulator type: RNA regulatory element
Size: 1 genes in 1 operons
Method: comparative genomics reconstruction; positions are relative to the first gene's start codon

Regulated operons:
Operon rplS
  Element: TGTTCATCCGCTGAG... at -60 (score 18.3)
  rplS (LACR_0945): LSU ribosomal protein L19p

Regulon: L19_leader regulon
Biological process: Ribosome biogenesis
Regulator family: RF00556
Regulog: L19_leader - Streptococcaceae
